SynGO synapse annotation of Nptx2
Organism: Rattus norvegicus
Type: Gene Ontology causal activity model
Rationale: The secreted protein Narp is enriched at excitatory synapses in cultured neurons (Fig. 3) and present at asymmetric synapses in vivo (Fig. 6). Functionally, surface contact of neurons with non-neuronal cells heterologously expressing Narp induces the clustering of endogenous GluA1 in contacting neurons (Fig. 10). Narp1 also aggregates heterologously expressed GluA1/2/3 on the neuronal cell surface (Fig. 7). In agreement, Narp directly binds to the extracellular domain of AMPA receptors GluA1/2/3 (Fig. 8A) and forms a complex with GluA1 in the brain (Fig. 8B). 13/3/2017 Pim -This annotation does also heavily rely on the enrichment of NARP to synapses in vivo. 1. NARP preferentially localized at synapes 2. NARP mediates physical clustering of neuronal GluRs (using HEK cells as presynaptic surrogates) 3. NARP is in same protein complex as GluRs in vivo 4. Interfering with NARP expression perturbs number of exc. synapses This together makes also the authors conclude "Synaptic Clustering of AMPA Receptors by the Extracellular Immediate-Early Gene Product Narp" (Title). I follow this rationale and propose annotation against term 'neurotransmitter receptor localization to postsynaptic specialization membrane" 22.03.2017 Thomas: above notes were used to update the description except for point 3 as the paper does not show Narp perturbation experiments; they only use a C-terminally truncated NR1 for control transfections (Table 1) that are of no relevance for this annotation.. Experimental description: Neuronal cultures were prepared from rat spinal cord neurons. 13/3/2017 Pim - The experiments use overexpression of Myc-NARP in HEK cells. The species of the NARP construct is not stated in the papers. I have asked Natasha Hussain for help. She contacted the authors that work at her lab and her response was "Hi Pim the NARP cDNA was Rat. Best, Natasha" - Rat species was selected.
Gene products: Nptx2

Annotated activities:
1. activity of Nptx2 [cell-based assay, confocal microscopy, direct assay, immunodetection assay, over expression analysis: PMID 10399937]
   part of: neurotransmitter receptor localization to postsynaptic specialization membrane (occurs in glutamatergic synapse (part of spinal cord)) [PMID 10399937]